Ganglioside GM1b(d18:0)

SwissLipids class SLM:000758522.
Synonyms: N-acetyl-alpha-neuraminosyl-(2->3)-beta-D-galactosyl-(1->3)-N-acetyl-beta-D-galactosaminyl-(1->4)-beta-D-galactosyl-(1->4)-beta-D-glucosyl-(1<->1')-ceramide(d18:0)(1-)
Parent class: Ganglioside GM1b
Formula: C56H97N3O31R
SMILES: O[C@H]1[C@H]([C@H](O[C@H]([C@@H]1O)O[C@@H]2[C@H](O[C@@H](OC[C@@H]([C@@H](CCCCCCCCCCCCCCC)O)NC(*)=O)[C@@H]([C@H]2O)O)CO)CO)O[C@H]3[C@@H]([C@H]([C@@H](O)[C@H](O3)CO)O[C@H]4[C@@H]([C@@H](O[C@]5(O[C@]([C@@H]([C@H](C5)O)NC(C)=O)([C@@H]([C@H](O)CO)O)[H])C([O-])=O)[C@H]([C@H](O4)CO)O)O)NC(C)=O
ChEBI: CHEBI:141678
Lipid structures in the class: 85